alpha-naphthoflavone
Pygoscelis adeliae, Comparative Toxicogenomics Database, MeSH C011512

Alpha-naphthoflavone results in decreased activity of protein:
- CYP1A (PMID 16949883)
